ketolysis

Organisms with evidence: Homo sapiens, Helicobacter pylori 26695, Pseudomonas simiae, Enterococcus faecalis, Clostridium kluyveri, Cupriavidus necator, Metallosphaera sedula, Escherichia coli str. K-12 substr. MG1655, Cereibacter sphaeroides, Clostridium acetobutylicum ATCC 824, Methylibium petroleiphilum PM1, Saccharomyces cerevisiae, Arabidopsis thaliana, Methanothermococcus thermolithotrophicus
Source: MetaCyc
The source copy stores no step order; order and directions below are inferred from shared metabolites.

Identifier: PWY66-368
Synonyms: ketone body metabolism; ketone body degradation
Pathway class: Acetyl-CoA Biosynthesis
Expected taxonomic range: Chordata

Reaction steps:
1. (R)-3-hydroxybutanoate + NAD+ <=> acetoacetate + NADH + H+ (EC 1.1.1.30; 3-HYDROXYBUTYRATE-DEHYDROGENASE-RXN)
   enzyme: 3-hydroxybutyrate dehydrogenase type 2 [Homo sapiens], encoded by BDH2 (UNQ6308/PRO20933)
   enzyme: 3-hydroxybutyrate dehydrogenase [Homo sapiens], encoded by BDH1 (Q02338); located in mitochondrial lumen, mitochondrion
2. succinyl-CoA + acetoacetate <=> succinate + acetoacetyl-CoA (EC 2.8.3.5; RXNI-2)
   enzyme: succinyl-CoA:acetoacetate CoA-transferase [Helicobacter pylori], encoded by scoB (HP_0692) + scoA (HP_0691)
   enzyme: acetoacetate CoA-transferase [Homo sapiens], encoded by OXCT1 (P55809); located in mitochondrion
3. acetoacetyl-CoA + coenzyme A <=> 2 acetyl-CoA (EC 2.3.1.16, 2.3.1.9; ACETYL-COA-ACETYLTRANSFER-RXN)
   enzyme: acetyl-CoA C-acetyltransferase [Pseudomonas simiae], encoded by PS417_10515 (A0A1N7U0F8)
   enzyme: acetyl-CoA acetyltransferase [Homo sapiens], encoded by ACAT1 (P24752); activated by Na+ (allosteric), K+ (allosteric)
   enzyme: acetyl-CoA C-acetyltransferase [Enterococcus faecalis], encoded by mvaE (Q9FD70); inhibited by coenzyme A (competitive)
   enzyme: acetyl-CoA acetyltransferase [Clostridium kluyveri], encoded by thlA1 (A5N3I5); cofactors: L-selenomethionine
   enzyme: acetyl-CoA C-acetyltransferase, gene not recorded (protein acetyl-CoA C-acetyltransferase monomer)
   enzyme: acetyl-CoA acetyltransferase [Cupriavidus necator], encoded by phbA (H16_A1438)
   enzyme: acetyl-CoA C-acetyltransferase [Cupriavidus necator], encoded by bktB (H16_A1445)
   enzyme: acetoacetyl-CoA β-ketothiolase [Metallosphaera sedula], encoded by Msed_0656 (A4YEH9)
   enzyme: acetoacetyl-CoA thiolase, gene not recorded
   enzyme: acetyl-CoA acetyltransferase [Escherichia coli], encoded by atoB (b2224); inhibited by acetoacetyl-CoA; located in cytosol
   enzyme: acetyl-CoA acetyltransferase [Cereibacter sphaeroides], encoded by phaA (Q3IZW1)
   enzyme: acetyl-CoA acetyltransferase [Homo sapiens], encoded by ACAT2 (Q9BWD1)
   enzyme: acetyl-CoA acetyltransferase [Clostridium acetobutylicum], encoded by thl (CA_C2873); inhibited by iodoacetamide, 5,5'-dithio-bis-2-nitrobenzoate, coenzyme A (competitive), ATP, butanoyl-CoA; located in cytosol
   enzyme: acetyl-CoA C-acetyltransferase [Methylibium petroleiphilum PM1], encoded by Mpe_A3367 (A2SL81)
   enzyme: acetyl-CoA acetyltransferase [Saccharomyces cerevisiae], encoded by ERG10 (YPL028W); located in cytoplasm
   enzyme: acetyl-CoA acetyltransferase [Arabidopsis thaliana], encoded by AACT2, AACT1
   enzyme: acetyl-CoA acetyltransferase [Methanothermococcus thermolithotrophicus], encoded by mvaE (A0A384E138)

Genes (20): BDH2, BDH1, scoB, scoA, OXCT1, PS417_10515, ACAT1, mvaE, thlA1, phbA, bktB, Msed_0656, atoB, phaA, ACAT2, thl, Mpe_A3367, ERG10, AACT2, AACT1
